Ortholog: naphthyl-2-methylsuccinate CoA transferase subunit
KEGG ortholog K15570
Symbol: bnsF
EC: 2.8.3.-

Reactions catalysed
  2-Naphtylmethylsuccinic acid + Succinyl-CoA <=> Naphthyl-2-methyl-succinyl-CoA + Succinate (R06904)

Pathways
  Naphthalene degradation (map00626)
  Microbial metabolism in diverse environments (map01120)
  Degradation of aromatic compounds (map01220)

Functional classification
  Enzymes > 2. Transferases > 2.8  Transferring sulfur-containing groups > 2.8.3  CoA-transferases > 2.8.3.-

Cross-references
  RN: R06904
  GO: 0034844

References
  Selesi D et al. Combined genomic and proteomic approaches identify gene clusters involved in anaerobic 2-methylnaphthalene degradation in the sulfate-reducing enrichment culture N47. J Bacteriol 192:295-306 (2010) doi:10.1128/JB.00874-09
